MNXR187191: reaction in the MetaNetX namespace

Reaction: polyneuridine aldehyde + a reduced two electron carrier = Geissoschizine + Acceptor
Not balanced or not checked.
Compounds:
- polyneuridine aldehyde (MNXM1371564; chebi:16829), C21H22N2O3, charge 0, SMILES C/C=C1/CN2C3CC4=C(NC5=CC=CC=C54)[C@@H]2C[C@H]1[C@@]3(C=O)C(=O)OC
- a reduced two electron carrier (MNXM36; metacycM:Donor-H2), H4*, charge 0, SMILES [H][*]([H])([H])[H]
- Geissoschizine (MNXM733706; keggC:C02151), C21H24N2O3, charge 0, SMILES C/C=C1/CN2CCC3=C(NC4=CC=CC=C43)[C@@H]2C[C@@H]1C(C=O)C(=O)OC
- Acceptor (MNXM8975; keggC:C00028)

The same reaction in each source database:
- ModelSEED rxn46978: Geissoschizine + Acceptor = Polyneuridine aldehyde + Donor-H2
